MNXR119059: UDP-2-acetamido-2,6-beta-L-arabino-hexul-4-ose reductase

Reaction: UDP-2-acetamido-2,6-dideoxy-beta-L-talose + NAD(P) = NAD(P)H + UDP-2-acetamido-2,6-dideoxy-beta-L-arabino-hex-4-ulose
Not balanced or not checked.
EC numbers: 1.1.1.367 (UDP-2-acetamido-2,6-beta-L-arabino-hexul-4-ose reductase)

The same reaction in each source database:
- MetaCyc RXN-14994: UDP-N-acetyl-beta-L-pneumosamine + NAD(P)+ = UDP-2-acetamido-2,6-dideoxy-beta-L-arabino-hex-4-ulose + NAD(P)H + H+
- ModelSEED rxn42800: NAD-P-OR-NOP + UDP-2-acetamido-2,6-dideoxy-beta-L-talose = H+ + UDP-2-acetamido-2,6-dideoxy-beta-L-arabino-hexos-4-ulose + NADH-P-OR-NOP
